Pathway figure: Schematic of the ribonucleotide reductase (RNR) induction pathway
Paper: Regulators of ribonucleotide reductase inhibit Ty1 mobility in saccharomyces cerevisiae. John P O'Donnell, et al. Mob DNA. 2010;1:23-23. PMC3002893, Figure 1
Possible Homo sapiens genes, matched automatically to the figure's text: RFX1, TFF2, RAD9A, CHEK2, MRC1

Caption: Schematic of the ribonucleotide reductase (RNR) induction pathway. DNA damage or stalled replication forks during S-phase activates a sensor complex that recruits Mec1 to the site. Mec1 then activates a mediator kinase; either Mrc1 at stalled replication forks, or Rad9 at damaged sites. The activated mediator kinase then activates the effector kinase Rad53, which subsequently phosphorylates Dun1. The activated Dun1 protein phosphorylates the transcriptional repressor Rfx1 (Crt1), thereby inactivating it and allowing for increased transcription of the RNR genes. Sml1 binds and keeps inactive the large RNR1 subunit; Dun1 phosphorylation of Sml1 causes it to release RNR1, and the enzyme becomes active. RNR converts NTPs to dNTPs as needed for DNA synthesis and repair. Only the pathway components most relevant to this study are shown.
